Caption: Proposed mechanisms of stellettin B-induced anti-oral cancer effect.
Paper: Stellettin B-Induced Oral Cancer Cell Death via Endoplasmic Reticulum Stress–Mitochondrial Apoptotic and Autophagic Signaling Pathway. Tsu-Jen Kuo, et al. Int J Mol Sci. 2022 Aug;23(15):8813. PMC9368952, F8
Pathway figure: Stellettin B-Induced Oral Cancer Cell Death via Endoplasmic Reticulum Stress–Mitochondrial Apoptotic and Autophagic Signaling Pathway
